Pathway: S-adenosyl-L-methionine biosynthesis
Organism: Nocardioides sp. (strain ATCC BAA-499 / JS614)

Class: Amino-acid biosynthesis

Sub-pathway: S-adenosyl-L-methionine from L-methionine
Step 1 of 1: S-adenosylmethionine synthase, gene metK (Noca_2439), UniProt A1SJF9, EC 2.5.1.6
  L-methionine + ATP + H2O = S-adenosyl-L-methionine + phosphate + diphosphate [RHEA:21080]
  Cofactors: Mg(2+), K(+)
  Location: Cytoplasm
  Function: Catalyzes the formation of S-adenosylmethionine (AdoMet) from methionine and ATP. The overall synthetic reaction is composed of two sequential steps, AdoMet formation and the subsequent tripolyphosphate hydrolysis which occurs prior to release of AdoMet from the enzyme.
  Evidence for the pathway: by sequence model
